formate assimilation into 5,10-methylenetetrahydrofolate

Source: MetaCyc pathway diagram

Identifier: PWY-1722

Processes:
1. a tetrahydrofolate + ATP + formate => phosphate + ADP + a 10-formyltetrahydrofolate
   catalysed by: FtfL; 10-formyltetrahydrofolate synthetase; C1-THF synthase; Fhs (needs or is activated by ammonium, K+) (inhibited by phosphate)
2. a 10-formyltetrahydrofolate + H+ <=> a 5,10-methenyltetrahydrofolate + H2O
   catalysed by: FolD; methenyltetrahydrofolate cyclohydrolase; 5,10-methylenetetrahydrofolate dehydrogenase [multifunctional] (inhibited by 7,8-dihydrofolate monoglutamate); FolD (inhibited by 10-formyl-tetrahydrofolate mono-L-glutamate); 5,10-methylenetetrahydrofolate dehydrogenase [multifunctional]; FchA; C1-THF synthase
3. NADPH + a 5,10-methenyltetrahydrofolate <=> NADP+ + a 5,10-methylenetetrahydrofolate
   catalysed by: FolD; methylenetetrahydrofolate dehydrogenase (inhibited by ATP); FolD (inhibited by tris, 2-mercaptoethanol, 10-formyl-tetrahydrofolate mono-L-glutamate, GTP, ATP, IMP); MtdA; FolD (inhibited by NAD+); C1-THF synthase; 5,10-methylenetetrahydrofolate dehydrogenase [multifunctional]
